Rpusd4 (MGI:MGI:1919239)
Organism: Mus musculus
Type: Gene Ontology causal activity model

Other statements:
- Rpusd4 (located in mitochondrion) [high throughput direct assay: PMID 18614015]